Caption: Comparison of DNH (top) and l-dopa (bottom) melanin synthesis pathways. In the DHN pathway, the precursor, malonyl CoA or acetyl CoA, is a substrate of polyketide synthase. Several enzymatic steps are required to produce DHN, the subunit of the melanin polymer. In the l-dopa pathway, the precursor, tyrosine or l-dopa, is a substrate of tyrosinase or laccase. Several enzymatic steps are required to produce dihydroxyindole, the subunit of the melanin polymer
Paper: Synthesis and assembly of fungal melanin. Helene C. Eisenman, et al. Appl Microbiol Biotechnol. ;93(3):931-940. PMC4318813, Fig. 1
Pathway figure: Comparison of DNH (top) and l-dopa (bottom) melanin synthesis pathways
